Schematic diagram of IL-1B signaling pathway in MSC adhesion to HUVECs
Interleukin-1β Enhances Umbilical Cord Mesenchymal Stem Cell Adhesion Ability on Human Umbilical Vein Endothelial Cells via LFA-1/ICAM-1 Interaction. Tsai-Yi Wu, et al. Stem Cells Int. 2019;2019:7267142. PMC6948307, F5

Schematic diagram of IL-1β signaling pathway in MSC adhesion to HUVECs. The schematic diagram depicts the proposed role of IL-1β signaling pathway in MSC adhesion to HUVECs. The process of cell adhesion is initiated by IL-1β through p38 MAPK; induced expression of LFA-1 in MSCs enhances the cell adhesion to IL-1β-induced ICAM-1 in HUVECs.

Text mining of the figure suggests these Homo sapiens genes: MSC, IL16, ICAM1
